Organism: Corynebacterium aurimucosum (strain ATCC 700975 / DSM 44827 / CIP 107346 / CN-1) (Corynebacterium nigricans)

Member: Thiazole synthase, gene thiG (cauri_1577), UniProt C3PH66, EC 2.8.1.10
  [ThiS sulfur-carrier protein]-C-terminal-Gly-aminoethanethioate + 2-iminoacetate + 1-deoxy-D-xylulose 5-phosphate = [ThiS sulfur-carrier protein]-C-terminal Gly-Gly + 2-[(2R,5Z)-2-carboxy-4-methylthiazol-5(2H)-ylidene]ethyl phosphate + 2 H2O + H(+) [RHEA:26297]
  Location: Cytoplasm
  Evidence for the pathway: by sequence model

Pathway: thiamine diphosphate biosynthesis (cofactor biosynthesis) in Corynebacterium aurimucosum (strain ATCC 700975 / DSM 44827 / CIP 107346 / CN-1) (Corynebacterium nigricans).
